ckbb (ZFIN:ZDB-GENE-020103-2)
Organism: Danio rerio
Type: Gene Ontology causal activity model

Annotated activities:
- ckbb has creatine kinase activity [PMID 11731259]